Compound: Benzo[a]pyrene-11,12-epoxide
KEGG compound C18286

Properties:
Formula: C20H12O
Exact mass: 268.0888
Mol weight: 268.31

Reactions:
Benzo[a]pyrene + Oxygen <=> Benzo[a]pyrene-11,12-epoxide (R09210, EC 1.14.-.-)
Benzo[a]pyrene-11,12-epoxide + H2O <=> Benzo[a]pyrene-trans-11,12-dihydrodiol (R09211, EC 3.3.2.-)

Pathways:
Polycyclic aromatic hydrocarbon degradation (map00624)
Microbial metabolism in diverse environments (map01120)

Cross-references:
CAS: 60448-19-3
PubChem: 103061468
